Reactions of EC class 1.7.9 outside named pathways (BKMS-react)

1. nitric oxide + reduced pseudoazurin = nitrous oxide + oxidized pseudoazurin + H2O
   enzyme:  (EC 1.7.9)
   note: Contains heme and nonheme iron.; natural substrates, generic
   ids: MetaCyc RXN-12643; BRENDA BS406143